Representation of the top Canonical Pathways, Functional Annotations and Upstream Regulators detected upon analysis of target genes and their co-regulated genes
AID/APOBEC-network reconstruction identifies pathways associated with survival in ovarian cancer. Martin Svoboda, et al. BMC Genomics. 2016;17:643. PMC4986275, F4

Representation of the top Canonical Pathways, Functional Annotations and Upstream Regulators detected upon analysis of target genes and their co-regulated genes. A reconstructed gene network was created using the Ingenuity Pathway Analysis Software (IPA) on the basis of the target molecules, the molecules from the 10-top Canonical Pathways (see Table , Molecules) and the 10-top Upstream Regulators (see Table ). Solid lines in grey display the IPA-identified direct interactions between the molecules; dashed lines display indirect interactions. The multigene approach-based correlation analysis was used to find additional biological associations between the target genes. Statistically significant study-based associations (SPSS program, Additional file : Table S5) are displayed by dashed lines; red for correlation coefficient ≥ 0.6, p < 0.001; blue for correlation coefficient < 0.6, p < 0.001. The 10-top Canonical Pathways are listed according to the IPA-based ranking (from left to right). For a complete overview, also the most significant Functional Annotations & Diseases are shown (see Tables , and )

Candidate Homo sapiens genes, from OCR of the figure and alias matching: IL13, TNF, IL10, STAT3, TGFB1, IFNG, ESR1, PTPRC, ID2, ID3, IGFBP4, PSMB9, EGFR, FAS, IL15, CCL5, LCP2, ACTA2, IL10RA, CSF2RB, HLA-DPB1, FN1, CCR5, CIITA, CASP1, C3AR1, TLR8, TIMP1, TNFSF13B, CD28, HLA-DOA, TLR3, GNG12, CLEC7A
